dienogest
Homo sapiens, Comparative Toxicogenomics Database, MeSH C023635

Dienogest results in decreased expression of mRNA:
- AKR1C1, AKR1C2, HSD17B2 (PMID 23183084)
- CYP19A1, PTGS2 (PMID 22130322)

Dienogest results in decreased expression of protein:
- CYP19A1, PTGS2 (PMID 22130322)
- FSHB, LHB (PMID 11994349)

Dienogest affects the localization of protein:
- NFKB1 (PMID 22130322)

Interactions in context:
- dienogest inhibits the reaction [[Lipopolysaccharides co-treated with HMGB1 protein] results in increased expression of CCL2 protein] (PMID 22014880)
- [Ethinyl Estradiol co-treated with dienogest] results in decreased expression of CD4 protein (PMID 10813102)
- [Estradiol co-treated with dienogest] results in increased expression of CRP protein (PMID 15970291)
- dienogest inhibits the reaction [[Estradiol co-treated with TNF protein] results in increased expression of CXCL8 mRNA] (PMID 15866594)
- dienogest inhibits the reaction [[Estradiol co-treated with TNF protein] results in increased expression of CXCL8 protein] (PMID 15866594)
- dienogest inhibits the reaction [[Lipopolysaccharides co-treated with HMGB1 protein] results in increased expression of CXCL8 protein] (PMID 22014880)
- [Ethinyl Estradiol co-treated with dienogest] results in increased expression of F2 protein (PMID 15288212)
- [Ethinyl Estradiol co-treated with dienogest] results in increased expression of F7 protein (PMID 15288212)
- [Ethinyl Estradiol co-treated with dienogest] results in increased expression of [FGA protein binds to FGB protein binds to FGG protein] (PMID 15288212)
- dienogest inhibits the reaction [[Lipopolysaccharides co-treated with HMGB1 protein] results in increased expression of IL6 protein] (PMID 22014880)
- dienogest inhibits the reaction [[Lipopolysaccharides co-treated with HMGB1 protein] results in increased expression of TLR4 mRNA] (PMID 22014880)
- [Ethinyl Estradiol co-treated with dienogest] results in decreased expression of IGF1 protein (PMID 11172797)
- dienogest inhibits the reaction [[Estradiol co-treated with TNF protein] results in increased activity of NFKB1 protein] (PMID 15866594)
- [Ethinyl Estradiol co-treated with dienogest] results in decreased expression of PLAT protein (PMID 15288212)
- [Ethinyl Estradiol co-treated with dienogest] results in increased activity of PROC protein (PMID 15288212)
- [Ethinyl Estradiol co-treated with dienogest] results in decreased expression of PROS1 protein (PMID 15288212)
- [Ethinyl Estradiol co-treated with dienogest] results in decreased activity of SERPINC1 protein (PMID 15288212)
- [Ethinyl Estradiol co-treated with dienogest] results in decreased expression of SERPINE1 protein (PMID 15288212)
